# Protocadherin gamma-A7 (gene PCDHGA7, UniProt Q9Y5G6, HMDBP07916, locus 5q31); also called PCDH-gamma-A7

Organism: Homo sapiens
Location: Cell membrane; Single-pass type I membrane protein
General function: Involved in calcium ion binding
Specific function: Potential calcium-dependent cell-adhesion protein. May be involved in the establishment and maintenance of specific neuronal connections in the brain
Domains: Cadherin (PF00028), Cadherin_2 (PF08266)

## Associated metabolites
Calcium

## Gene Ontology
Component: cell part; membrane; plasma membrane
Function: ion binding; cation binding; metal ion binding; binding; calcium ion binding
Process: cellular process; cell adhesion; cell-cell adhesion; homophilic cell adhesion

## References
PMID 15489334, PMID 10380929